Automatic matches of the figure's words to Homo sapiens gene names (unchecked): IL1B, TSLP, LORICRIN

Caption: Schematic diagram of the effect of CF on the immunosuppression in AD. CF inhibits the MAPK/AP-1 signaling pathway, which in turn suppresses the expression of proinflammatory mediators in AD skin.
Paper: Cynanoside F Controls Skin Inflammation by Suppressing Mitogen-Activated Protein Kinase Activation. Mara Melissa Duarte Fleitas, et al. Antioxidants (Basel). 2022 Sep;11(9):1740. PMC9495541, F6
Pathway figure: Cynanoside F Controls Skin Inflammation by Suppressing Mitogen-Activated Protein Kinase Activation
